Pathway figure: P53-Mediated Bifurcation: Temporal SASP Evolution and Divergent Senescence Fates
Paper: Therapy-Induced Senescence (TIS) and SASP: The p53-Mediated Interplay in Cancer Progression and Treatment. Chang Hoon Lee, et al. Int J Mol Sci. 2026 Jan;27(1). PMC12785286, F3

Caption: The p53-Mediated Bifurcation: Temporal SASP Evolution and Divergent Senescence Fates. (A) Timeline of SASP Evolution: The schematic illustrates the dynamic progression of the Senescence-Associated Secretory Phenotype (SASP) over time. Following an initial acute phase characterized by TGF-β secretion and extracellular matrix (ECM) remodeling, the p53/NF-κB axis functions as a molecular gatekeeper. Under functional p53 signaling (blue trajectory), the SASP transitions toward resolution, enabling immune clearance and tissue repair. In contrast, p53 mutation or a tumor-promoting environment (red trajectory) drives the SASP into a chronic, malignant state characterized by persistent inflammation and high levels of IL-6, IL-8, and proteases. (B) The Fate Divergence: This panel details the immunological outcomes of the p53-mediated bifurcation, where the color scheme distinguishes between tumor-suppressive (blue) and tumor-promoting (red) pathways: Scenario 1 (p53-WT → Immunogenic Senescence): Functional p53 induces an immunogenic phenotype in Therapy-Induced Senescent (TIS) cells. Upregulation of NKG2D ligands and MHC Class I molecules, combined with a pro-inflammatory SASP (IFN-γ, chemokines), recruits NK cells and CD8+ T cells for effective cell clearance. Scenario 2 (p53-Mutant → Malignant Senescence): Loss of functional p53 leads to genomic instability and a persistent DNA damage response (DDR). These cells secrete an immunosuppressive SASP (IL-6, TGF-β, CXCL1/2) that recruits Tregs and MDSCs, allowing senescent cells to escape immune surveillance and persist
